One lipid class (a kind of Globoside Forssman), from SwissLipids.
SMILES: [C@@H]1([C@H](O[C@@H](O[C@@H]2[C@H]([C@H](O[C@H]3[C@H](O[C@@H](O[C@@H]4[C@H](O[C@@H](OC[C@@H]([C@@H]([C@@H](CCCCCCCCCCCCCC)O)O)NC(=O)*)[C@@H]([C@H]4O)O)CO)[C@@H]([C@H]3O)O)CO)O[C@@H]([C@@H]2O)CO)O)[C@@H]([C@H]1O[C@H]5[C@@H]([C@H]([C@@H](O)[C@H](O5)CO)O)NC(C)=O)NC(C)=O)CO)O

The entry described above is Globoside Forssman (t18:0).